# Aldehyde reductase Ahr (ahr, b4269, UniProt P27250)

Organism: Escherichia coli K-12 MG1655
EC: 1.1.1.2
General function: fatty acid metabolic process
Specific function: Catalyzes the reduction of a wide range of aldehydes including aliphatic fatty aldehydes (C4-C16), into their corresponding alcohols. Has a strong preference for NADPH over NADH as the electron donor. Cannot use glyceraldehyde or a ketone as substrate. Is a relevant source of NADPH-dependent aldehyde reductase activity in E.coli. The in vivo functions of Ahr has yet to be determined.

## Pathways
Caprolactam degradation (ec00930); Glycerolipid metabolism (ec00561); Glycolysis / Gluconeogenesis (ec00010); Metabolic pathways (eco01100); Microbial metabolism in diverse environments (ec01120); Pentose and glucuronate interconversions (ec00040)

## Reactions
Alcohol + NADP <=> Aldehyde + NADPH + Hydrogen ion

## Gene Ontology
Function: alcohol dehydrogenase (NADP+) activity; fatty acid metabolic process; zinc ion binding